Panax notoginseng extract
Mus musculus, Comparative Toxicogenomics Database, MeSH C519374

Panax notoginseng extract results in decreased expression of protein:
- Ins1, Lep (PMID 24749347)

Effects on cell and tissue processes:
- Panax notoginseng extract results in increased glucose homeostasis, in Blood (PMID 24749347)
- [Panax notoginseng extract results in increased glucose homeostasis] which results in decreased abundance of Blood Glucose, in Blood (PMID 24749347)
- Panax notoginseng extract results in increased positive regulation of wound healing, in Skin (PMID 35385194)
